2'-phospho-cyclic ADP-ribose (cpd32297) in ModelSEED biochemistry

formula C15H19N5O16P3, charge -3, mass 618.26; SMILES Nc1c2ncn3c2nc[n+]1[C@@H]1O[C@H](COP(=O)([O-])OP(=O)([O-])OC[C@H]2O[C@@H]3[C@H](OP(=O)([O-])[O-])[C@@H]2O)[C@@H](O)[C@H]1O; InChIKey FUQPZSKOSARDNY-KEOHHSTQSA-K

Synonyms: cyclic adenosine diphosphate ribose phosphate

MetaCyc CPD-15008

Formed in:
- NADP => Nicotinamide + 2'-phospho-cyclic ADP-ribose (rxn42350)
- NAADP => Niacin + 2'-phospho-cyclic ADP-ribose (rxn47718)